Merozoite protein complexes

Organism: Plasmodium falciparum 3D7
Source: Malaria Parasite Metabolic Pathways (MPMP)

Category: Cell-Cell Interactions > Invasion

Roles in the map and the genes that fill them:
- AMA-1: PF3D7_1133400 (apical membrane antigen 1)
- MSP-1: PF3D7_0930300 (merozoite surface protein 1)
- MSP-3: PF3D7_1035400 (merozoite surface protein 3)
- MSP-6: PF3D7_1035500 (merozoite surface protein 6)
- MSP-7: PF3D7_1335100 (merozoite surface protein 7)
- MSP-9: PF3D7_1228600 (merozoite surface protein 9)
- RAMA: PF3D7_0707300 (rhoptry-associated membrane antigen)
- RAP-1: PF3D7_1410400 (rhoptry-associated protein 1)
- RAP-2: PF3D7_0501600 (rhoptry-associated protein 2)
- RAP-3: PF3D7_0501500 (rhoptry-associated protein 3)
- RhopH1: PF3D7_0831600 (cytoadherence linked asexual protein 8)
- RhopH2: PF3D7_0929400 (high molecular weight rhoptry protein 2)
- RhopH3: PF3D7_0905400 (high molecular weight rhoptry protein 3)
- RON-2: PF3D7_1452000 (rhoptry neck protein 2)
- RON-4: PF3D7_1116000 (rhoptry neck protein 4)
- RON-5: PF3D7_0817700 (rhoptry neck protein 5)
